peonidin 3,5-diglucoside (cpd28729) in ModelSEED biochemistry

formula C28H33O16, charge 0, mass 625.559

Formed in:
- Peonidin-3-glucoside <=> peonidin 3,5-diglucoside (rxn28494)
Consumed in:
- peonidin 3,5-diglucoside <=> Peonidin-3-(p-coumaroyl)-rutinoside-5-glucoside (rxn28495)